Pathway: menaquinone biosynthesis
Organism: Bordetella avium (strain 197N)

Class: Quinol/quinone metabolism

Sub-pathway: menaquinol from 1,4-dihydroxy-2-naphthoate
Step 2 of 2: Ubiquinone/menaquinone biosynthesis C-methyltransferase UbiE, gene ubiE (BAV3089), UniProt Q2KUG1, EC 2.1.1.163, 2.1.1.201
  a 2-demethylmenaquinol + S-adenosyl-L-methionine = a menaquinol + S-adenosyl-L-homocysteine + H(+) [RHEA:42640]
  a 2-methoxy-6-(all-trans-polyprenyl)benzene-1,4-diol + S-adenosyl-L-methionine = a 5-methoxy-2-methyl-3-(all-trans-polyprenyl)benzene-1,4-diol + S-adenosyl-L-homocysteine + H(+) [RHEA:28286]
  Function: Methyltransferase required for the conversion of demethylmenaquinol (DMKH2) to menaquinol (MKH2) and the conversion of 2-polyprenyl-6-methoxy-1,4-benzoquinol (DDMQH2) to 2-polyprenyl-3-methyl-6-methoxy-1,4-benzoquinol (DMQH2).
  Evidence for the pathway: by sequence model
